Relations of Homo sapiens RUNX3 in Comparative Toxicogenomics Database, through Pathway Commons
Pathway Commons computed the links between genes from records about chemicals. Many just mean that two genes share a chemical or a treatment in the cited papers.

RUNX3 catalyses a step that follows the step catalysed by ABCB1 [PMID 15756676, 15861398]; ABCG2 [PMID 15756676, 19232821]; AKR1B1 [PMID 15756676, 37257577]; SLC22A4 [PMID 15756676, 37453608]; SLC22A5 [PMID 15756676, 37453608]; SLC29A4 [PMID 15756676, 37453608]; SLC9A1 [PMID 15756676].
RUNX3 has its expression controlled by ESR2 [PMID 20404318]; NOG [PMID 27188386].
RUNX3 is affected by 17beta-estradiol [PMID 20404318]; 2,3,7,8-tetrachlorodibenzodioxine [PMID 22298810, 24058054, 34747641]; 4,4'-sulfonyldiphenol [PMID 31601247]; 5-aza-2'-deoxycytidine [PMID 16367923, 17488656, 17571247, 19087683, 23300844, 28458013]; 5-azacytidine [PMID 18058463]; Aflatoxin B2 alpha [PMID 30157460]; Arsenic [PMID 25304211]; DDE [PMID 27589886]; FR900359 [PMID 37730182]; S-(1,2-dichlorovinyl)-L-cysteine [PMID 35811015]; Silver [PMID 26551752]; aflatoxin B1 [PMID 27153756, 28458013]; all-trans-retinoic acid [PMID 33167477]; amphotericin B [PMID 20849824]; arsenite(3-) [PMID 23974009]; benzo[a]pyrene [PMID 20064835, 27901495, 34015484]; benzo[e]pyrene [PMID 30157460]; cisplatin [PMID 20849824, 23300844, 27594783]; cyclophosphamide [PMID 20849824]; diazinon [PMID 22964155]; disodium selenite [PMID 18175754]; dorsomorphin [PMID 27188386]; entinostat [PMID 26272509, 27188386]; fonofos [PMID 22847954]; fulvestrant [PMID 31601247].
RUNX3 is affected by methapyrilene [PMID 30157460]; nickel atom [PMID 24768652, 25583101]; panobinostat [PMID 26272509, 27188386]; parathion [PMID 22847954]; terbufos [PMID 22847954]; valproic acid [PMID 17292431, 25979313, 26272509, 27188386, 28001369, 28853863 and 2 more].